Organism: Mus musculus

Ligands in cell-cell communication lists:
Nrxn1 (Neurexin-1): listed by CellChatDB v2, ConnectomeDB2025; NRXN signalling; cell-cell contact; PMID 20519524, 20064387, 20064388, 39394199
Nrxn2 (Neurexin-2): listed by CellChatDB v2, ConnectomeDB2025; NRXN signalling; cell-cell contact; PMID 20519524, 20064387, 20064388
Nrxn3 (Neurexin-3): listed by CellChatDB v2, ConnectomeDB2025; NRXN signalling; cell-cell contact; inferred from the human pair; PMID 20519524, 20064387, 20064388
Nrg2 (Pro-neuregulin-2, membrane-bound isoform): listed by LIANA mouse consensus

Receptor: Lrrtm2
Protein name: Leucine-rich repeat transmembrane neuronal protein 2